Class: transporter

Ligands:
- SAR296968 (inhibitor, inhibition; pIC50 6.9; human; PMID 33602875)
- YM-244769 (inhibitor, inhibition, selective; pIC50 7.7; human; PMID 16973719)

Target: Sodium/calcium exchanger 3
Family: SLC8 family of sodium/calcium exchangers
Genes: human SLC8A3; mouse Slc8a3; rat Slc8a3